MNXR161454: Phospholipid: diacylglycerol acyltransferase (16:1(9Z)/14:0/16:0)

Reaction: 1,2-Diacyl-sn-glycerol(16:1(9Z)/14:0) (MNXM1091519) + Phosphatidylcholine(16:1(9Z)/16:0) (MNXM1093734) = 1-16:1(9Z)-2-lysophosphatidylcholine (MNXM1091650) + Triacylglycerol (16:1(9Z)/14:0/16:0) (MNXM1094186)
Not balanced or not checked.
Compounds:
- 1,2-Diacyl-sn-glycerol(16:1(9Z)/14:0) (MNXM1091519; biggM:12dgr1619Z140)
- Phosphatidylcholine(16:1(9Z)/16:0) (MNXM1093734; biggM:pc1619Z160)
- 1-16:1(9Z)-2-lysophosphatidylcholine (MNXM1091650; biggM:1agpc161)
- Triacylglycerol (16:1(9Z)/14:0/16:0) (MNXM1094186; biggM:tag1619Z140160)

The same reaction in each source database:
- BiGG PLDAGAT_HDE_MYRS_PALM_PC_3_c (Phospholipid: diacylglycerol acyltransferase (16:1(9Z)/14:0/16:0)): 1-16:1(9Z)-2-lysophosphatidylcholine + Triacylglycerol (16:1(9Z)/14:0/16:0) = 1,2-Diacyl-sn-glycerol(16:1(9Z)/14:0) + Phosphatidylcholine(16:1(9Z)/16:0)
